Hydrogen:potassium-exchanging ATPase complex
Organism: Homo sapiens
Complex Portal accession: CPX-2160
Also called: hydrogen:potassium-transporting ATPase complex; gastric H(+)/K(+) ATPase; gastric H,K-ATPase
Assembly: Heterodimer

Catalyzes the hydrolysis of ATP coupled with the exchange of H+ (outwards) and K+ (inwards) ions across the plasma membrane.

Gene Ontology: P-type potassium:proton transporter activity (GO:0008900); ATP binding (GO:0005524); potassium ion binding (GO:0030955); proton binding (GO:1901691); potassium ion transmembrane transport (GO:0071805); hydrogen:potassium-exchanging ATPase complex (GO:0005889)

Components:
magnesium ion (CHEBI:39128)
ATP4A (Potassium-transporting ATPase alpha chain 1, UniProt P20648), 1 copy
ATP4B (Potassium-transporting ATPase subunit beta, UniProt P51164), 1 copy

EC: 7.2.2.19
Rhea reactions: RHEA:22044
ChEMBL targets: CHEMBL2095173
Evidence: biological system reconstruction evidence based on orthology evidence used in manual assertion (ECO:0005544)
References: PMID 19064992